Drug: Oxymetholone (JP19/USP/INN)
KEGG drug D00490
Also called: Anadrol-50 (TN)

Properties:
  Formula: C21H32O3
  Exact mass: 332.2351
  Mol weight: 332.48

Efficacy:
  Anabolic, Androgen receptor agonist

Diseases:
  Aplastic anemia
  Myelofibrosis

Targets:
  NR3C4 (AR)

Class:
  Hormonal agent
  DG01590  Androgen receptor agonist
  DG01605  Anabolic steroid

Classification:
  Anatomical Therapeutic Chemical (ATC) classification > A ALIMENTARY TRACT AND METABOLISM > A14 ANABOLIC AGENTS FOR SYSTEMIC USE > A14A ANABOLIC STEROIDS > A14AA Androstan derivatives > A14AA05 Oxymetholone
  USP drug classification > Hormonal Agents, Stimulant/Replacement/Modifying (Sex Hormones/Modifiers) > Anabolic Steroids > Oxymetholone
  Drug groups > Hormonal agent > DG01590  Androgen receptor agonist > DG01605  Anabolic steroid
  Target-based classification of drugs > Nuclear receptors > Estrogen like receptors > 3-Ketosteroid receptor > NR3C4 (AR)
  Drugs listed in the Japanese Pharmacopoeia > Chemicals

Comment:
  Androstan derivative
  Same as: C07393
  ATC code: A14AA05

Cross-references:
  CAS: 434-07-1
  PubChem: 7847556
  ChEBI: 7864
  LigandBox: D00490
  J-GLOBAL: J2.043E
